Dbnl (drebrin-like)
Mus musculus, PhosphoSitePlus regulatory sites

Protein type: Actin-binding; Motility/polarity/chemotaxis
UniProt: Q62418

Modified sites with a known effect (2):
- Y340 phosphorylation: QTEEEPTyEVPPEQD | process: cell motility, induced; cytoskeletal reorganization; cell motility, inhibited | note: cell migration to CP; extracellular matrix degradation, inhibits invasive cell migration | PMID 22303001; 30504273
- Y350 phosphorylation: PPEQDTLyEEPPLVQ | process: cell motility, induced; cytoskeletal reorganization; cell motility, inhibited | note: cell migration to CP; extracellular matrix degradation, inhibits invasive cell migration | PMID 22303001; 30504273
